Reaction: NADH + H+ + Dihydrocortisone <-> NAD+ + Tetrahydrocortisone (SABIO-RK)
MetaNetX Reaction: MNXR130714

Rattus norvegicus: 3alpha-hydroxysteroid dehydrogenase (A-specific) (EC 1.1.1.213).
  NADH + Dihydrocortisone + H+ => NAD+ + Tetrahydrocortisone; rate law Michaelis-Menten; pH 7.4; concentration(Dihydrocortisone) 9e-05 M, concentration(NADH) 0 to 4.35e-05 M, Km(NADH) 1.5e-05 M
  NADH + Dihydrocortisone + H+ => Tetrahydrocortisone + NAD+; rate law Michaelis-Menten; pH 7.4; concentration(NADH) 4e-05 M, concentration(Dihydrocortisone) 0 to 0.000145 M, Km(Dihydrocortisone) 1e-05 M
  Tetrahydrocortisone + NAD+ => Dihydrocortisone + NADH + H+; rate law Michaelis-Menten; pH 7.4; concentration(Tetrahydrocortisone) 9.56e-05 M, Km(NAD+) 4e-05 M, concentration(NAD+) 0 to 0.000125 M